protein N-glycosylation processing of proteins targeted for retention in cellular organelles (cis-Golgi, yeast)

Organisms with evidence: Saccharomyces cerevisiae
Source: MetaCyc

Reaction steps:
1. GDP-α-D-mannose + Man8GlcNAc2-[protein] (isomer 8A1,2,3B1,3) => Man9GlcNAc2-[protein]  (isomer 8A1,2,3,4B1,4) + GDP + H+ (EC 2.4.1.232; 2.4.1.232-RXN)
   enzyme: initiation-specific α-1,6-mannosyltransferase [Saccharomyces cerevisiae], encoded by OCH1 (YGL038C); cofactors: Mn2+; located in Golgi apparatus, endoplasmic reticulum membrane, endoplasmic reticulum, Golgi membrane, Golgi cis cisterna
2. GDP-α-D-mannose + Man9GlcNAc2-[protein]  (isomer 8A1,2,3,4B1,4) => Man10GlcNAc2-[protein]  (isomer 10A1,2,3,4B1,3,4) + GDP + H+ (EC 2.4.1.-; RXN-22685)
   no enzyme is linked to this step in the database
3. GDP-α-D-mannose + Man10GlcNAc2-[protein]  (isomer 10A1,2,3,4B1,3,4) => Man11GlcNAc2-[protein]  (isomer 11A1,2,3,4B1,3,4C3) + GDP + H+ (EC 2.4.1.-; RXN-22686)
   enzyme: Man10GlcNAc2-[protein] alpha-1,3-mannosyltransferase, gene not recorded

Genes (1): OCH1

Identifier: PWY-8322
Pathway class: Protein Glycosylation
Linked pathways: Man8GlcNAc2-[protein] (isomer 8A1,2,3B1,3) -> protein N-glycosylation processing phase (endoplasmic reticulum, yeast)
Expected taxonomic range: Ascomycota
